Pathway: LPS lipid A biosynthesis
Organism: Methylorubrum populi (strain ATCC BAA-705 / NCIMB 13946 / BJ001) (Methylobacterium populi)

Class: Bacterial outer membrane biogenesis

Member: UDP-3-O-acylglucosamine N-acyltransferase, gene lpxD (Mpop_2040), UniProt B1ZLC2, EC 2.3.1.191
  a UDP-3-O-[(3R)-3-hydroxyacyl]-alpha-D-glucosamine + a (3R)-hydroxyacyl-[ACP] = a UDP-2-N,3-O-bis[(3R)-3-hydroxyacyl]-alpha-D-glucosamine + holo-[ACP] + H(+) [RHEA:53836]
  Function: Catalyzes the N-acylation of UDP-3-O-acylglucosamine using 3-hydroxyacyl-ACP as the acyl donor. Is involved in the biosynthesis of lipid A, a phosphorylated glycolipid that anchors the lipopolysaccharide to the outer membrane of the cell.
  Evidence for the pathway: by sequence model
